Schematic diagram of ROS signal transduction induced by salt stress
Understanding of Plant Salt Tolerance Mechanisms and Application to Molecular Breeding. Yuxia Zhou, et al. Int J Mol Sci. 2024 Oct;25(20). PMC11507592, F7

A schematic diagram of ROS signal transduction induced by salt stress. When plant cells are exposed to salt stress, they generate a significant amount of ROS, which can lead to oxidative damage. To mitigate this damage, plant cells maintain ROS homeostasis through various signal transduction pathways activated by salt stress. Under normal conditions, ROS, such as H2O2, are typically produced by chloroplasts, mitochondria and peroxisomes. Additionally, H2O2 can be generated from extracellular oxygen through the action of RBOH and SOD under salt stress conditions. The produced H2O2 is subsequently transported into the cell or detected by ROS receptors on the cell membrane, which activates the MAPK signaling pathway to help maintain intracellular ROS homeostasis. Excessive H2O2 in the cytoplasm is recognized by ROS sensors, triggering downstream signal transduction pathways. For instance, H2O2 interacts with the ROS sensor Hsf to form a homotrimer that translocates to the nucleus, where it activates the expression of genes associated with oxidative stress. Furthermore, ROS can also be detected by other ROS sensors, such as p46-MAPK, to facilitate the plant response to salt stress. Additionally, ROS signaling can interact with other signaling pathways, highlighting the complexity of stress responses in plants. For example, ROS generated by RBOHD stimulate the opening of Ca2+ channels in the plasma membrane, leading to an influx of calcium ions, which generates Ca2+ signals. Subsequently, this influx activates TPC1 on the vacuolar membrane, allowing Ca2+ from the vacuole to enter the cytoplasm, which further activates RBOHD. This cycle can create a ROS/Ca²⁺ wave, thereby enhancing the salt tolerance of plants. RBOH, respiratory burst oxidase homolog; SOD, superoxide dismutase; MAPK, mitogen-activated protein kinase; Hsf, heat shock factor; RBOHD, respiratory burst oxidase homolog D
